Curated chemical-gene interactions, Comparative Toxicogenomics Database
Organism: Homo sapiens

Interactions in context:
- SULT1A3 protein results in increased sulfation of the compound (PMID 11181495)

Compound: Normetanephrine (MeSH D009647)
